Pentazocine
Rattus norvegicus, Comparative Toxicogenomics Database, MeSH D010423

Pentazocine results in decreased activity of protein:
- Ache (PMID 8961166)

Effects on cell and tissue processes:
- Pentazocine inhibits the reaction [Homocysteine results in increased apoptotic process], in Retinal Ganglion Cells (PMID 15046867)
- Pentazocine promotes the reaction [Epinephrine results in increased regulation of blood pressure], in Blood Vessels (PMID 915755)
- Pentazocine promotes the reaction [Norepinephrine results in increased regulation of blood pressure], in Blood Vessels (PMID 915755)
